Curated chemical-gene interactions, Comparative Toxicogenomics Database
Organism: Homo sapiens

Interactions in context:
- [the compound binds to Nickel] which results in increased expression of BAX protein (PMID 36073959)
- [the compound binds to Nickel] which results in decreased expression of BCL2 protein (PMID 36073959)
- [the compound binds to Nickel] which results in increased expression of CASP3 protein modified form (PMID 36073959)
- [the compound binds to Nickel] which results in increased expression of CASP8 protein modified form (PMID 36073959)
- [the compound binds to Nickel] which results in increased expression of CASP9 protein modified form (PMID 36073959)
- [the compound binds to Nickel] which results in decreased expression of CAT protein (PMID 36073959)
- [the compound co-treated with Acrylates] results in increased lipidation of MAP1LC3B protein (PMID 31927068)
- [the compound binds to Nickel] which results in decreased phosphorylation of MTOR protein (PMID 36073959)
- [Polyethyleneimine co-treated with the compound analog] results in increased phosphorylation of RELA protein (PMID 28223195)
- [the compound binds to Nickel] which results in increased expression of TP53 protein (PMID 36073959)

Effects on cell and tissue processes:
- [the compound binds to Nickel] which results in decreased activation of protein kinase B activity, in MCF-7 Cells (PMID 36073959)
- [Polyethyleneimine co-treated with the compound analog] results in increased cell death, in Muscle, Skeletal, Cells, Cultured (PMID 28223195)
- [the compound binds to Nickel] which results in increased lipid oxidation, in MCF-7 Cells (PMID 36073959)
- [[the compound binds to Nickel] which results in increased lipid oxidation] which results in increased abundance of Thiobarbituric Acid Reactive Substances, in MCF-7 Cells (PMID 36073959)
- [the compound binds to Nickel] which results in increased negative regulation of cell adhesion, in MCF-7 Cells (PMID 36073959)
- [the compound binds to Nickel] which results in increased negative regulation of cell migration, in MCF-7 Cells (PMID 36073959)
- [the compound co-treated with Acrylates] results in increased negative regulation of cell population proliferation, in Neural Stem Cells, Cell Line, Tumor (PMID 31927068)
- [the compound binds to Nickel] which results in increased negative regulation of glutathione peroxidase activity, in MCF-7 Cells (PMID 36073959)
- [the compound binds to Nickel] which results in increased negative regulation of phosphatidylinositol 3-kinase activity, in MCF-7 Cells (PMID 36073959)
- [the compound binds to Nickel] which results in increased negative regulation of superoxide dismutase activity, in MCF-7 Cells (PMID 36073959)
- [the compound binds to Nickel] which results in increased positive regulation of apoptotic process, in MCF-7 Cells (PMID 36073959)
- [the compound co-treated with Acrylates] results in increased positive regulation of autophagosome assembly, in Neural Stem Cells, Cell Line, Tumor (PMID 31927068)
- [the compound binds to Nickel] which results in increased positive regulation of reactive oxygen species biosynthetic process, in MCF-7 Cells (PMID 36073959)
- [Polyethyleneimine co-treated with the compound analog] results in increased reactive oxygen species biosynthetic process, in Muscle, Skeletal, Cells, Cultured (PMID 28223195)

Compound: cobalt ferrite (MeSH C569492)
